microRNA: hsa-miR-34a-3p
Species: Homo sapiens
Database: DIANA-TarBase

Experimentally supported targets (171):
ACTR3 ARHGEF12 ARID1A ARL8B ARPP19 ATP13A3 BACH1 BCAT1 BLTP1 BRMS1L CAB39 CACUL1 CALM1 CAND1 CBX5 CD47 CHCHD7 CLIC4 CLTC CNOT6 COG2 CSNK2A1 CSRP1 CXCL2 CYBRD1
DCTN4 DDX6 DEDD DNM3 DOP1A DPM1 DPY19L1 DRAM1 DSEL DST DUSP1 EDNRB EFNA5 EHD2 EIF4G2 ELF2 ENOSF1 EXOC5 FAM114A1 FLCN FMNL2 FNDC3B G3BP1 GK GLT8D1
GNL2 GPNMB GRB10 GSPT1 HDGF HSPA4 IFT54 IGF2R IL24 ITGAV ITIH5 ITSN2 KBTBD7 KCNMA1 KDM1A KDM5B KIF21A KMT2A KPNA6 LAMB1 LARP4B LIMA1 LMAN1 LY6G5B MAP1B
MCL1 MCM7 MDM2 MDN1 MED28 MIB1 MKI67 MORF4L2 MRPS22 MSMO1 NCOA4 NDUFV1 NEBL NOP14 NSD1 NUCKS1 OGA OGT OLA1 OTUD4 PAGR1 PATL1 PDCD6 PDE5A PDGFC
PDIA6 PEG10 PEX5L PKP4 PLAG1 PNRC2 POLR2A PPHLN1 PPIG QSOX2 RALB RBBP7 RBM25 RBM26 RBM7 RELA RHOBTB3 RND3 RNF34 RPL23A RPL3 RPL31 RPS4Y1 SAMTOR SELENOW
SEMA3C SERPINE2 SF3B1 SHROOM3 SIGIRR SLC35A5 SLC35D1 SLU7 SNAPC1 SOD2 SON SPEN SPPL3 SPTY2D1 SRPRA STAG2 STAT1 STXBP5 TBL1XR1 TCP11L1 TFAM TGFBR1 TGOLN2 THBS1 TMED7
TMEM107 TNR TOM1L2 TP53INP1 TRAM2 TWIST2 UBE2J1 USP25 VAMP3 VIM WAC YTHDF3 YWHAQ ZBTB44 ZC3H11A ZC3H12C ZNF507 ZNF624 ZNF91 ZNFX1 ZYG11B
